One subsystem of iAM_Pf480, a genome-scale metabolic model of Plasmodium falciparum 3D7: 7 reactions and 14 genes.
The model file names no subsystems; reactions are grouped by the subsystem or pathway that their identifiers have in BiGG, VMH, KEGG or MetaCyc, so a group may be only a fragment of its pathway.

- ATP + CoA + Linoleic acid (all cis C18:2) n-6 => AMP + Linoleic coenzyme A + Diphosphate in the cytosol. Linoleic acid:CoA ligase (AMP-forming) (EC 6.2.1.3), encoded by ACS4 or ACS5 or PF3D7_1477900 or ACS1a or ACS9 or ACS8 or ACS2 or ACS6 or ACS10 or ACS12 or ACS11 or ACS3 or ACS7 or PF3D7_0605900.
- ATP + CoA + Hexadecanoate (n-C16:0) => AMP + Palmitoyl-CoA (n-C16:0CoA) + Diphosphate in the cytosol. Fatty acid  CoA ligase  hexadecanoate (EC 6.2.1.3), encoded by ACS4 or ACS5 or PF3D7_1477900 or ACS1a or ACS9 or ACS8 or ACS2 or ACS6 or ACS10 or ACS12 or ACS11 or ACS3 or ACS7 or PF3D7_0605900.
- ATP + CoA + Octadecanoate (n-C18:0) => AMP + Diphosphate + Stearoyl-CoA (n-C18:0CoA) in the cytosol. Fatty acid  CoA ligase  octadecanoate (EC 6.2.1.3), encoded by ACS4 or ACS5 or PF3D7_1477900 or ACS1a or ACS9 or ACS8 or ACS2 or ACS6 or ACS10 or ACS12 or ACS11 or ACS3 or ACS7 or PF3D7_0605900.
- ATP + CoA + Octadecenoate (n-C18:1) => AMP + Octadecenoyl-CoA (n-C18:1CoA) + Diphosphate in the cytosol. Fatty acid  CoA ligase  octadecenoate, encoded by ACS4 or ACS5 or PF3D7_1477900 or ACS1a or ACS9 or ACS8 or ACS2 or ACS6 or ACS10 or ACS12 or ACS11 or ACS3 or ACS7 or PF3D7_0605900.
- Arachidonic acid + ATP + CoA => AMP + C20:4-CoA + Diphosphate in the cytosol. Fatty-acid--CoA ligase (EC 6.2.1.15), encoded by ACS4 or ACS5 or PF3D7_1477900 or ACS1a or ACS9 or ACS8 or ACS2 or ACS6 or ACS10 or ACS12 or ACS11 or ACS3 or ACS7 or PF3D7_0605900.
- ATP + CoA + Octanoate (n-C8:0) => AMP + Octanoyl-CoA (n-C8:0CoA) + Diphosphate in the cytosol. Fatty-acid--CoA ligase (octanoate) (EC 6.2.1.3), encoded by ACS4 or ACS5 or PF3D7_1477900 or ACS1a or ACS9 or ACS8 or ACS2 or ACS6 or ACS10 or ACS12 or ACS11 or ACS3 or ACS7 or PF3D7_0605900.
- ATP + CoA + Hexadecenoate (n-C16:1) => AMP + Hexadecenoyl-CoA (n-C16:1CoA) + Diphosphate in the cytosol. Fatty acid  CoA ligase  hexadecenoate, encoded by ACS4 or ACS5 or PF3D7_1477900 or ACS1a or ACS9 or ACS8 or ACS2 or ACS6 or ACS10 or ACS12 or ACS11 or ACS3 or ACS7 or PF3D7_0605900.

Subsystem: Fatty acid activation